Fosetyl-AL: biotransformation pathway (enviPath, EAWAG-SOIL)

Fosetyl-Al is rapidly degraded in soil by biological process. The ethyl moiety is highly mineralized (> 70 % in 4 - 16 d) and the corresponding bound residue peaks at 33.5 - 41.3 % after 2 - 4 d (20.4 - 23.9 % after 32 d). Ethanol (max. about 78 % after 1.5 hours) and two unknown degradation products (max. 12.8 and 17.2 % after < 1 h) are derived from the ethyl moiety. Because these metabolites are transient and are only detected for the first day, they are deemed to be not relevant and no further information is required. Phosphorous acid has been identified as a significant degradation product of fosetyl but it has not been precisely quantified (100 % assumed). Data from litterature demonstrate the biological transformation (oxidation) of phosphite into phosphate in soil. Various microorganisms are able to utilize phosphite as phosphorus source and an induction period could be required for the synthesis of an enzyme responsible for the oxidation of phosphite. The provided study on degradation of phosphorous acid in 2 soils shows a rapid initial decrease in the ammonium buffer extractable phosphite fraction followed by a slow decline. Physico-chemical interactions with soil constituents could be involved first (phosphorous acid could be immobilised in soil by formation of less soluble salts and/or complexes) followed by slow oxidation to phosphate. « Bound residue » is the main transformation product (49.4 - 74.2 % after 87 - 117 d). This residue can be fully recovered by fractionation of soil phosphorus as phosphates but it has not been characterised due to analytical difficulties. However, based on the available data, it is reasonable to assume that it could consist of insoluble forms of phosphite and of phosphate derived from oxidation of phosphite. Assuming equilibrium between soluble and insoluble forms of phosphite, no continous accumulation is expected due to transformation of the soluble form into phosphate. Measurement of residues in plants suggests that phosphorous acid which could be present in bound residue has low availability to plants and thus would give rise to little concern. Aluminium is thought to be of minor importance with regard to naturally occuring amounts in soils.